One subsystem of iECNA114_1301, a genome-scale metabolic model of Escherichia coli NA114: 1 reaction and 3 genes.
The model file names no subsystems; reactions are grouped by the subsystem or pathway that their identifiers have in BiGG, VMH, KEGG or MetaCyc, so a group may be only a fragment of its pathway.

1. Flavodoxin reductase (NADPH)
   2 Flavodoxin semi oxidized + NADPH -> 2 Flavodoxin reduced + H+ + NADP+  (cytosol)
   Genes: (fldA and fpr) or (fldB and fpr)

Subsystem: Iron uptake and metabolism